Reaction: 1,2-Diacyl-sn-glycerol(16:1(9Z)/20:4(5Z,8Z,11Z,14Z)) (MNXM1091528) + Phosphatidylcholine(18:1(9Z)/20:4(5Z,8Z,11Z,14Z)) (MNXM1093772) = 1-18:1(9Z)-2-lysophosphatidylcholine (MNXM1091652) + Triacylglycerol (16:1(9Z)/20:4(5Z,8Z,11Z,14Z)/20:4(5Z,8Z,11Z,14Z)) (MNXM1094201)
Not balanced or not checked.
Compounds:
- 1,2-Diacyl-sn-glycerol(16:1(9Z)/20:4(5Z,8Z,11Z,14Z)) (MNXM1091528; biggM:12dgr1619Z204n6)
- Phosphatidylcholine(18:1(9Z)/20:4(5Z,8Z,11Z,14Z)) (MNXM1093772; biggM:pc1819Z204n6)
- 1-18:1(9Z)-2-lysophosphatidylcholine (MNXM1091652; biggM:1agpc181)
- Triacylglycerol (16:1(9Z)/20:4(5Z,8Z,11Z,14Z)/20:4(5Z,8Z,11Z,14Z)) (MNXM1094201; biggM:tag1619Z204n6204n6)

The same reaction in each source database:
- BiGG: 1-18:1(9Z)-2-lysophosphatidylcholine + Triacylglycerol (16:1(9Z)/20:4(5Z,8Z,11Z,14Z)/20:4(5Z,8Z,11Z,14Z)) = Phosphatidylcholine(18:1(9Z)/20:4(5Z,8Z,11Z,14Z)) + 1,2-Diacyl-sn-glycerol(16:1(9Z)/20:4(5Z,8Z,11Z,14Z))

Names: Phospholipid: diacylglycerol acyltransferase (16:1(9Z)/20:4(5Z,8Z,11Z,14Z)/20:4(5Z,8Z,11Z,14Z))

Source identifiers: BiGG PLDAGAT_HDE_ARA_ARA_PC_6_c
MetaNetX MNXR161185
